# CEP170B
Organism: Homo sapiens
Identifier: Q9Y4F5
Protein name: Centrosomal protein of 170 kDa protein B

Regulation collected from pathway and interaction resources:
1. Signalling regulators without a cited paper, each acts on CEP170B: CHEK1 [HPRD, PhosphoSite, iPTMnet, phosphoELM]; MAPK1 [iPTMnet]
2. Phosphorylation at Ser655 by CHEK1 [HPRD, PhosphoSite, phosphoELM]

Intercellular roles and location: intracellular